A KEGG ortholog group

## Pathways
Photosynthesis (map00195)
Metabolic pathways (map01100)

## Functional classification
KEGG Orthology (KO) > Brite Hierarchies > Protein families: metabolism > Photosynthesis proteins
Photosynthesis proteins > Photosystem and electron transport system > Photosystem II (P680 chlorophyll a) [OT] > Other common subunits

This ortholog is photosystem II 13kDa protein.
KEGG ortholog K08903
Symbol: psb28

## Genes in model organisms
Arabidopsis thaliana (thale cress): PSB28
Oryza sativa japonica (Japanese rice): OsJ_04705
Synechocystis sp. PCC 6803: psb13
